SynGO synapse annotation of CHRND
GO-CAM causal activity model. Organism: Homo sapiens.
Rationale: Fig.1: congenital myasthenic syndrome patient has a E59K mutation in the nAChR delta subunit. Fig.2+3+4: The mutation was shown to affect channel kinetics with heterologous expression of WT and δE59K mutant receptors in HEK cells. Note: data to support the action of this mutation in situ is not included in this paper, but the annotation to the term 'transmitter-gated ion channel activity involved in regulation of postsynaptic membrane potential (GO:1904315)' is based on the presence the myasthenic syndrome in the mutation carrier and the well established localization of the nAChR in the postsynaptic membrane of muscle fibers.. Experimental description: Data is on heterologously expressed receptors of human species; "Because the patient phenotype suggested an effect of the mutations in utero as well as on mature muscle, we investigated functional effects of the δ subunit mutations on both fetal- and adult-type human AChR. cDNAs encoding mutant δ subunits in combination with wild-type α, β, ε, or γ were transfected into HEK293 cells, and cell surface 125I-α-BuTx was measured"

Annotated activities:
1. transmitter-gated monoatomic ion channel activity involved in regulation of postsynaptic membrane potential, enabled by CHRND [cell-based assay, knockout, over expression analysis, patch-clamp recording: PMID 11435464]
   occurs in: neuromuscular junction [PMID 11435464]

Gene products: CHRND